Organism: Homo sapiens
Source: PhosphoSitePlus regulatory sites

Modified sites with a known effect (1):
- S61 phosphorylation: ALKLVQAsEELLREH | domain NDK | function: molecular association, regulation | process: cell differentiation, altered | protein binding: NME1 (induced) | PMID 11042679

Protein: NME3 (NME/NM23 nucleoside diphosphate kinase 3)
Protein type: Apoptosis; EC 2.7.4.6; Kinase, nucleoside diphosphate; Kinase, other; Motility/polarity/chemotaxis; Nucleotide Metabolism - purine; Nucleotide Metabolism - pyrimidine
UniProt: Q13232
